ModelSEED model template for mycobacteria. Each reaction is followed by the functional roles that bring it into a model.

UDPglucuronate + Betanin <=> UDP + H+ + Amaranthin (rxn13970; conditional)
Amaranthin + 1-Feruloyl-D-glucose <=> D-Glucose + Celosianin II (rxn14335; conditional)
Betanin + 1-Feruloyl-D-glucose <=> D-Glucose + Lampranthin II (rxn14211; conditional)
Betanin + 1-Feruloyl-D-glucose <=> beta-D-Glucose + Lampranthin II (rxn15806; gapfilling)
Betanin + 1-Feruloyl-D-glucose <=> Lampranthin II + alpha-D-Glucose (rxn15807; gapfilling)
Amaranthin + 1-Feruloyl-D-glucose <=> Celosianin II + alpha-D-Glucose (rxn15803; gapfilling)
Amaranthin + 1-Feruloyl-D-glucose <=> beta-D-Glucose + Celosianin II (rxn15802; gapfilling)
4-(L-Alanin-3-yl)-2-hydroxy-cis,cis-muconate 6-semialdehyde <=> H2O + Betalamic acid (rxn15815; gapfilling)
L-Tyrosine + Betalamic acid <=> H2O + Portulacaxanthin II (rxn15808; gapfilling)
3-Methoxytyramine + Betalamic acid <=> H2O + 3-Methoxytyramine-betaxanthin (rxn15811; gapfilling)

These steps belong to the pathway Betalain biosynthesis.